MNXR156137: Endotoxin Synthesis myristoyl transferase 2 kdo independent

Reaction: Lipid A without kdo + acyl carrier protein = Lipid IV A with laurate + Dodecanoyl-[acyl-carrier protein]
Not balanced or not checked.

The same reaction in each source database:
- BiGG EDTXS6_kt (Endotoxin Synthesis myristoyl transferase 2 kdo independent): Acyl carrier protein + Lipid  A  without kdo = Dodecanoyl-ACP (n-C12:0ACP) + Lipid IV A  with laurate
